An enzyme

## Reaction
  a 2,3-bis-(O-phytanyl)-sn-glycero-phospholipid + 16 oxidized ferredoxin [iron-sulfur] cluster = a 2,3-bis-(O-geranylgeranyl)-sn-glycero-phospholipid + 16 reduced ferredoxin [iron-sulfur] cluster + 16 H+

## Reactions in KEGG
  2,3-Bis-(O-phytanyl)-sn-glycerol 1-phosphate + Acceptor <=> 2,3-Bis-(O-geranylgeranyl)-sn-glycerol 1-phosphate + Reduced acceptor (R10331)

## Substrates
  2,3-bis-(O-phytanyl)-sn-glycero-phospholipid; oxidized ferredoxin [iron-sulfur] cluster

## Products
  2,3-bis-(O-geranylgeranyl)-sn-glycero-phospholipid; reduced ferredoxin [iron-sulfur] cluster; H+

## Pathways
  Glycerophospholipid metabolism (map00564)
  Biosynthesis of secondary metabolites (map01110)

This enzyme is 2,3-bis-O-geranylgeranyl-sn-glycero-phospholipid reductase.
EC 1.3.7.11
Class: Oxidoreductases > Acting on the CH-CH group of donors > With an iron-sulfur protein as acceptor
Systematic name: 2,3-bis-(O-phytanyl)-sn-glycero-phospholipid:ferredoxin oxidoreductase
Also called: AF0464 (gene name); 2,3-bis-O-geranylgeranyl-sn-glycerol 1-phosphate reductase (donor)

## Comment
  A flavoprotein (FAD). The enzyme is involved in the biosynthesis of archaeal membrane lipids. It catalyses the reduction of all 8 double bonds in 2,3-bis-O-geranylgeranyl-sn-glycero-phospholipids and all 4 double bonds in 3-O-geranylgeranyl-sn-glycerol phospholipids with comparable activity. Unlike EC 1.3.1.101, 2,3-bis-O-geranylgeranyl-sn-glycerol 1-phosphate reductase [NAD(P)H], this enzyme shows no activity with NADPH, and requires a dedicated ferredoxin [4].

## Orthologs
  digeranylgeranylglycerophospholipid reductase (GGR, K17830)

## History
  EC 1.3.7.11 created 2013 as EC 1.3.99.34, transferred 2015 to EC 1.3.7.11

## References
  Murakami M et al. Geranylgeranyl reductase involved in the biosynthesis of archaeal membrane lipids in the hyperthermophilic archaeon Archaeoglobus fulgidus. FEBS J 274:805-14 (2007) PMID:17288560
  Sato S et al. Specific partial reduction of geranylgeranyl diphosphate by an enzyme from the thermoacidophilic archaeon Sulfolobus acidocaldarius yields a reactive prenyl donor, not a dead-end product. J Bacteriol 190:3923-9 (2008) PMID:18375567
  Sasaki D et al. Structure and mutation analysis of archaeal geranylgeranyl reductase. J Mol Biol 409:543-57 (2011) PMID:21515284
  Isobe K et al. Geranylgeranyl reductase and ferredoxin from Methanosarcina acetivorans are required for the synthesis of fully reduced archaeal membrane lipid in Escherichia coli cells. J Bacteriol 196:417-23 (2014) PMID:24214941
